Crb1 PMID:22447858
Organism: Mus musculus
Type: Gene Ontology causal activity model
Gene products: Crb1, Crb2, Pals1, Patj

Activities:
1. activity of Crb1 [mutant phenotype: PMID 22447858]
   occurs in: apical part of cell (part of epithelial cell (part of retina)) [PMID 25636444]
   is causally upstream of or within retina development in camera-type eye [mutant phenotype: PMID 22447858]
2. activity of Crb1 [mutant phenotype: PMID 22447858]
   occurs in: apical part of cell (part of epithelial cell (part of retina)) [PMID 25636444]
   is causally upstream of or within detection of light stimulus involved in visual perception [mutant phenotype: PMID 22447858]
3. activity of Crb2 [direct assay: PMID 25636444]
   occurs in: apical part of cell (part of epithelial cell (part of retina)) [PMID 25636444]
4. activity of Patj [direct assay: PMID 25636444]
   occurs in: apical part of cell (part of epithelial cell (part of retina)) [PMID 25636444]
5. activity of Crb1 [direct assay: PMID 25636444]
   occurs in: apical part of cell (part of epithelial cell (part of lens)) [PMID 25636444]
6. activity of Crb2 [direct assay: PMID 25636444]
   occurs in: apical part of cell (part of lens fiber cell (part of lens)) [PMID 25636444]
7. activity of Crb1 [direct assay: PMID 25636444]
   occurs in: apical part of cell (part of lens fiber cell (part of lens)) [PMID 25636444]
8. activity of Pals1 [direct assay: PMID 25636444]
   occurs in: apical part of cell (part of lens fiber cell (part of lens)) [PMID 25636444]
9. activity of Patj [direct assay: PMID 25636444]
   occurs in: apical part of cell (part of lens fiber cell (part of lens)) [PMID 25636444]
10. activity of Crb2 [direct assay: PMID 25636444]
   occurs in: apical part of cell (part of epithelial cell (part of lens)) [PMID 25636444]
11. activity of Pals1 [direct assay: PMID 25636444]
   occurs in: apical part of cell (part of epithelial cell (part of lens)) [PMID 25636444]
12. activity of Patj [direct assay: PMID 25636444]
   occurs in: apical part of cell (part of epithelial cell (part of lens)) [PMID 25636444]